VPS74 (SGD:S000002780)
GO-CAM causal activity model. Organism: Saccharomyces cerevisiae S288C.

Annotated activities:
- VPS74 has enzyme binding; input KRE2 [physical interaction: PMID 18410729]
- VPS74 has enzyme binding; input MNN5 [physical interaction: PMID 18410729]
- VPS74 has enzyme binding; input MNN2 [physical interaction: PMID 18410729]
- VPS74 has enzyme binding; input OCH1 [physical interaction: PMID 18410729]
- VPS74 acts in retrograde vesicle-mediated transport, Golgi to endoplasmic reticulum [mutant phenotype: PMID 18635803]
- VPS74 acts in protein retention in Golgi apparatus [mutant phenotype: PMID 18410729]
- VPS74 acts in protein retention in Golgi apparatus (input KTR3) [genetic interaction, mutant phenotype: PMID 32673164]
- VPS74 acts in regulation of phosphatidylinositol dephosphorylation [mutant phenotype: PMID 22553352]
- VPS74 acts in endoplasmic reticulum unfolded protein response [mutant phenotype: PMID 16582425]
- VPS74 acts in protein retention in Golgi apparatus (input MNN4) [genetic interaction, mutant phenotype: PMID 32673164]
- VPS74 acts in protein retention in Golgi apparatus (input MNN11) [mutant phenotype: PMID 32673164]
- VPS74 acts in protein retention in Golgi apparatus (input KRE2) [mutant phenotype: PMID 32673164]
- VPS74 has phosphatidylinositol-4-phosphate binding [direct assay: PMID 20026658]
Other statements:
- VPS74 (located in Golgi apparatus) [direct assay: PMID 18410729]
- VPS74 (located in Golgi medial cisterna) [direct assay: PMID 22553352]
- VPS74 (located in cytoplasm) [high throughput direct assay: PMID 14562095]
- VPS74 (located in cytosol) [direct assay: PMID 18410729]
- VPS74 (located in nucleus) [high throughput direct assay: PMID 14562095]